Adipor2, adiponectin receptor 2 (Mus musculus)

Lipid-related gene in the LIPID MAPS Proteome Database (LMP002140). Gene ID 68465. UniProt Q53YY3.

Synonyms: 1110001I14Rik; ADCR2; AI115388; AW554121; D6Ucla1e; Paqr2
Map Location: 6 F1 6 56.78 cM
GO function: adiponectin binding (IPI); hormone binding (IBA); identical protein binding (IDA); protein heterodimerization activity (IPI); receptor activity (IDA)
GO process: adiponectin-activated signaling pathway (IDA); female pregnancy (IEA); heart development (IEA); negative regulation of cell growth (IEA); positive regulation of glucose import (IEA); response to nutrient (IEA)
GO component: integral component of membrane (IEA); plasma membrane (IDA)
Domains: AdipoR/Haemolysin-III-related